EC 3.5.1.11: penicillin amidase (BRENDA) (part 1 of 7)
Reaction: penicillin + H2O = a carboxylate + 6-aminopenicillanate
Class: Hydrolases > Acting on carbon-nitrogen bonds, other than peptide bonds > In linear amides
Synonyms: More, penicillin acylase, benzylpenicillin acylase, novozym 217, semacylase, alpha-acylamino-beta-lactam acylhydrolase, ampicillin acylase, penicillin V acylase, penicillin G acylase, amidohydrolase, PGA, Penicillin amidohydrolase, Penicillin G amidase, Penicillin G amidohydrolase, Penicillin V amidase, PA, PGA650, BmPGA, PAC, Sm-PVA, KcPGA, penicillin-G acylase, AuAAC, penicillin amidase, amidase, PVA, maPGA, YxeI, AfPGA, ACPGA001 PGA, Eca3205
KEGG pathways: Biosynthesis of secondary metabolites; Microbial metabolism in diverse environments; Penicillin and cephalosporin biosynthesis; Phenylalanine metabolism

Bauer, K.; Kaufmann, W.; Ludwig, S.A. A simplified determination of penicillin amidase from E. coli (1971), Hoppe-Seyler's Z. Physiol. Chem., 352, 1723-1724.
Organisms: Escherichia coli
Natural substrates and products: penicillin G + H2O -> 6-aminopenicillanic acid + phenylacetic acid
Substrates and products: penicillin G + H2O <=> 6-aminopenicillanate + phenylacetic acid; phenylacetyl-L-asparagine + H2O -> L-asparagine + phenylacetic acid
Specific activity: 4.6 µmol/min/mg (6-aminopenicillanic acid, pH 8, 27°C); 6.3 µmol/min/mg (6-aminopenicillanic acid, pH 7); 6.6 µmol/min/mg (6-aminopenicillanic acid, pH 7.5); 7.1 µmol/min/mg (6-aminopenicillanic acid, pH 8-8.5)
pH optimum: 7.2
Application: synthesis (synthesis of 6-aminopenicillanate)

Balasingham, K.; Warburton, O.; Dunnil, P.; Lilly, M.D. The isolation and kinetics of penicillin amidase from Escherichia coli (1972), Biochim. Biophys. Acta, 276, 250-256.
Organisms: Escherichia coli
Natural substrates and products: penicillin G + H2O -> 6-aminopenicillanic acid + phenylacetic acid
Substrates and products: penicillin G + H2O <=> 6-aminopenicillanate + phenylacetic acid
Inhibitors (-): 6-aminopenicillanic acid (non-competitive inhibition); benzyl penicillin; phenylacetic acid (competitive inhibition)
pH optimum: 8-8.5
pH range: 7-8.5
Storage: -20°C, freeze dried pure enzyme

Warburton, D.; Balasingham, K.; Dunnil, P.; Lilly, M.D. The preparation and kinetics of immobilised penicillin amidase from Escherichia coli (1972), Biochim. Biophys. Acta, 284, 278-284.
Organisms: Escherichia coli
Natural substrates and products: penicillin G + H2O -> 6-aminopenicillanic acid + phenylacetic acid
Substrates and products: penicillin G + H2O <=> 6-aminopenicillanate + phenylacetic acid
Inhibitors (-): 6-aminopenicillanic acid; benzyl penicillin; phenylacetic acid
pH optimum: 7.6
pH range: 6-9
Storage: 2°C, immobilized enzyme

Boeck, A.; Wirth, R.; Schmid, G.; Schumacher, G.; Lang, G.; Buckel, P. The penicillin acylase from Escherichia coli ATCC 11105 consists of two dissimilar subunits (1983), FEMS Microbiol. Lett., 20, 135-139.
Organisms: Escherichia coli
Subunits: alpha,beta, x * 20500 + x * 69000, 23000 Da polypeptide instead of 20500 subunit in vivo, chromatographic and electrophoretic analysis
Molecular weight: 20500 Da (alpha,beta, x * 20500 + x * 69000, 23000 Da polypeptide instead of 20500 subunit in vivo, chromatographic and electrophoretic analysis); 69000 Da (alpha,beta, x * 20500 + x * 69000, 23000 Da polypeptide instead of 20500 subunit in vivo, chromatographic and electrophoretic analysis)

Berezin, I.V.; Klibanov, A.M.; Klyosov, A.A.; Martinek, K.; Svedas, V.K. The effect of ultrasound as a new method of studying conformational transitions in enzyme active sites. pH- and temperature-induced conformational transitions in the active centre of penicillin amidase (1975), FEBS Lett., 49, 325-328.
Organisms: Escherichia coli
Substrates and products: penicillin G + H2O -> 6-aminopenicillanate + phenylacetic acid
KM: 0.0031 mM for benzylpenicillin
pH optimum: 8.15

Cole, M.; Savidge, T.; vander Haeghe, H. Penicillin acylase (assay) (1975), Methods Enzymol., 43, 698-705.
Organisms: Bacillus subtilis, Escherichia coli
Protein: description of the enzyme assay [Bacillus subtilis]
Substrates and products: cephalosporin + H2O -> 7-aminocephalosporanic acid + an amino acid [Escherichia coli]
pH range: 5-8.5 [Bacillus subtilis, Escherichia coli]

Savidge, T.A.; Cole, M. Penicillin acylase (bacterial) (1975), Methods Enzymol., 43, 705-721.
Organisms: Escherichia coli, Priestia megaterium
Substrates and products: 2-furylmethylpenicillin + H2O -> 6-aminopenicillanate + furan-2-yl-acetic acid [Escherichia coli]; 2-thienylmethylpenicillin + H2O -> 6-aminopenicillanate + sulfo-(5-sulfothiophen-2-yl)-acetic acid [Escherichia coli]; benzylpenicilloic acid + H2O -> ? [Escherichia coli]; D-alpha-aminobenzylpenicillin + H2O -> 6-aminopenicillanate + DL-alpha-aminophenylacetic acid [Escherichia coli]; DL-alpha-hydroxybenzylpenicillin + H2O -> 6-aminopenicillanate + DL-alpha-hydroxyphenylacetic acid [Escherichia coli]; isobutoxymethylpenicillin + H2O -> 6-aminopenicillanate + carbonic acid isopropyl ester [Escherichia coli]; overview on best substrates for similar organisms [Escherichia coli, Priestia megaterium]; N-phenylacetyl-DL-leucine + H2O -> ? [Escherichia coli]; N-phenylacetyl-L-alpha-aminophenylacetic acid + H2O -> ? [Escherichia coli]; N-phenylacetylglycine + H2O -> ? [Escherichia coli]; n-propoxymethylpenicillin + H2O -> 6-aminopenicillanate + carbonic acid monopropyl ester [Escherichia coli]; p-hydroxybenzylpenicillin + H2O -> 6-aminopenicillanate + p-hydroxyphenylacetic acid [Escherichia coli]; penicillin G + H2O <=> 6-aminopenicillanate + phenylacetic acid [Escherichia coli]; penicillin G + H2O -> 6-aminopenicillanate + phenylacetic acid [Priestia megaterium]; phenylacetamide + H2O -> ? [Escherichia coli, Priestia megaterium]
Inhibitors (-): 6-aminopenicillanic acid (non-competitive inhibition) [Escherichia coli, Priestia megaterium]; benzyl penicillin [Escherichia coli]; phenylacetic acid (competitive inhibition) [Escherichia coli, Priestia megaterium]
KM: 0.67 mM for benzylpenicillin [Escherichia coli]; 4.5 mM for benzylpenicillin [Priestia megaterium]
Specific activity: 48 µmol/min/mg [Escherichia coli]
Localisation: extracellular [Priestia megaterium]; intracellular [Escherichia coli]
Molecular weight: 70000 Da (gel filtration) [Escherichia coli]; 71000 Da (sedimentation equilibrium) [Escherichia coli]; 120000 Da (sedimentation equilibrium) [Priestia megaterium]
pH optimum: overview on values for similar organisms [Escherichia coli, Priestia megaterium]; 8.2 [Escherichia coli]; 8.5 [Priestia megaterium]
Temperature optimum: overview on values for similar organisms [Escherichia coli, Priestia megaterium]; 37 °C (generally chosen because enzyme unstable at 45°C and 55°C) [Escherichia coli, Priestia megaterium]; 45 °C (benzylpenicillin) [Priestia megaterium]; 55 °C (benzylpenicillin) [Escherichia coli]
Stability: immobilized enzyme, higher stability than soluble enzyme [Escherichia coli]
Storage: -20°C, freeze dried pure enzyme [Escherichia coli]

vander Haeghe, H. Penicillin acylase (fungal) (1975), Methods Enzymol., 43, 721-728.
Organisms: Fusarium sp., Penicillium chrysogenum
Metals and ions: Zinc (enzyme contains 2 zinc atoms per molecule) [Penicillium chrysogenum]
Inhibitors (-): 8-hydroxyquinoline (complexed with zinc, reactivation by addition of ZnSO4, MnSO4, MgSO4, CoSO4, FeSO4) [Fusarium sp.]
Localisation: intracellular [Penicillium chrysogenum]
Source tissue: mycelium [Fusarium sp.]
Temperature optimum: 35 °C [Penicillium chrysogenum]
Thermal stability: 32 °C (pH 6 to 10, stable at least for 24 h) [Fusarium sp.]

Szewczuk, A.; Ziomek, E.; Mordarski, M.; Siewinski, M.; Wieczorek, J. Properties of penicillin amidase immobilized by copolymerization with acrylamide (1979), Biotechnol. Bioeng., 21, 1543-1552.
Organisms: Escherichia coli
Substrates and products: penicillin G + H2O -> 6-aminopenicillanate + phenylacetic acid
Inhibitors (-): phenylacetic acid (competitive inhibition)
KM: 0.2 mM for benzylpenicillin; 0.8 mM for benzylpenicillin (immobilized enzyme)
pH optimum: 6.5-7.6
Thermal stability: higher thermal stability of immobilized enzyme

Szewczuk, A.; Siewinski, M.; Slowinska, R. Colorimetric assay of penicillin amidase activity using phenylacetyl-aminobenzoic acid as substrate (1980), Anal. Biochem., 103, 166-169.
Organisms: Escherichia coli
Substrates and products: 3-phenylacetamidobenzoic acid + H2O -> phenylacetate + 3-aminobenzoic acid; penicillin G + H2O -> 6-aminopenicillanate + phenylacetic acid; phenylacetyl-4-aminobenzoic acid -> 4-aminobenzoic acid + phenylacetic acid (colometric assay); phenylacetylanthranilic acid + H2O -> phenylacetate + 2-aminobenzoic acid (colometric assay)
Inhibitors (-): phenylmethylsulfonyl fluoride
KM: 0.18 mM for phenylacetyl-4-aminobenzoic acid; 0.2 mM for benzylpenicillin; 0.4 mM for phenylacetyl-3-aminobenzoic acid; 0.95 mM for phenylacetyl-anthranilic acid

Morgolin, A.L.; Svedas, V.K.; Berezin, I.V. Substrate specificity of penicillin amidase from E. coli (1980), Biochim. Biophys. Acta, 616, 283-289.
Organisms: Escherichia coli
Substrates and products: 4-nitrophenyl acetate + H2O -> 4-nitrophenol + acetate; 7-amino-deacetoxycephalosporanic acid + phenylacetic acid -> deacetoxycephalosporin G + H2O; 7-phenylacetamidoacetoxycephalosporanic acid + H2O -> ?; benzylpenicilloic acid + H2O -> ?; cephaloridine + H2O -> (6R,7R)-7-amino-8-oxo-3-[(pyridin-1-ium-1-yl)methyl]-5-thia-1-azabicyclo[4.2.0]oct-2-ene-2-carboxylate + (thiophen-2-yl)acetic acid; cephalothin + H2O -> (6R,7R)-3-[(acetyloxy)methyl]-7-amino-8-oxo-5-thia-1-azabicyclo[4.2.0]oct-2-ene-2-carboxylic acid + (thiophen-2-yl)acetic acid; D-(-)-alpha-aminophenylacetic acid 4-nitroanilide + H2O -> D-(-)-alpha-aminophenylacetic acid + 4-nitrophenol; ethyl 2-phenylacetate + H2O -> 2-phenylacetate + ethanol; penicillin G + H2O -> 6-aminopenicillanate + phenylacetic acid; phenylacetate 4-nitroanilide + H2O -> phenylacetic acid + 4-nitrolaniline
KM: 0.0046 mM for benzylpenicillin; 0.01 mM for 7-phenylacetamidodeacetoxycephalosporanic acid; 0.031 mM for 4-nitrophenyl acetate; 0.042 mM for cephalothin; 0.045 mM for ethyl 2-phenylacetate; 0.08 mM for phenylacetylglycine; 0.097 mM for phenylacetate p-nitroanilide; 0.1 mM for cephaloridine; 2 mM for benzylpenicilloic acid; 2.1 mM for cephalexin; 3.2 mM for D-(-)-alpha-aminophenylacetic acid p-nitroanilide; 5.2 mM for ampicillin
kcat: 0.54 s-1 for D-(-)-alpha-aminophenylacetic acid 4-nitroanilide; 11 s-1 for ampicillin; 25 s-1 for cephalothin; 33 s-1 for cephaloridine; 40 s-1 for benzylpenicilloic acid; 48 s-1 for benzylpenicillin; 50 s-1 for 7-phenylacetamidoacetoxycephalosporanic acid; 54 s-1 for cephalexin; 55 s-1 for phenylacetate 4-nitroanilide; 170 s-1 for 4-nitrophenyl acetate; 170 s-1 for ethyl 2-phenylacetate

Svedas, V.K.; Margolin, A.L.; Borisov, I.L.; Berezin, I.V. Kinetics of the enzymatic synthesis of benzylpenicillin (1980), Enzyme Microb. Technol., 2, 313-317.
Organisms: Escherichia coli
Substrates and products: penicillin G + H2O <=> 6-aminopenicillanate + phenylacetic acid; phenylacetic acid + 6-aminopenicillanic acid <=> penicillin G; phenylacetylglycine + 6-aminopenicillanic acid <=> penicillin G + glycine
Inhibitors (-): phenylmethylsulfonyl fluoride
pH optimum: 5-6

McDougall, B.; Dunnill, P.; Lilly, M.D. Enzymatic acylation of 6-aminopenicillanic acid (1982), Enzyme Microb. Technol., 4, 114-115.
Organisms: Escherichia coli
Substrates and products: phenylacetic acid + 6-aminopenicillanic acid <=> penicillin G
Purification: partially

Siewinski, M.; Kuropatwa, M.; Szewczuk, A. Phenylalkylsulfonyl derivatives as covalent inhibitors of penicillin amidase (1984), Hoppe-Seyler's Z. Physiol. Chem., 365, 829-837.
Organisms: Escherichia coli
Inhibitors (-): Benzylisocyanate; phenylmethanesulfonic acid N-hydroxysuccinimide ester (reactivation by incubation with 6-aminopenicillanic acid or proteins from E. coli); Phenylmethylsulfonyl azide (reactivation by incubation with 6-aminopenicillanic acid or proteins from E. coli); Phenylmethylsulfonyl chloride (reactivation by incubation with 6-aminopenicillanic acid or proteins from E. coli); phenylmethylsulfonyl fluoride (reactivation by incubation with 6-aminopenicillanic acid or proteins from E. coli)

Kasche, V.; Haufler, U.; Z๖llner, R. Kinetic studies on the mechanism of the penicillin amidase-catalysed synthesis of ampicillin and benzylpenicillin (1984), Hoppe-Seyler's Z. Physiol. Chem., 365, 1435-1443.
Organisms: Escherichia coli
Substrates and products: D-phenylglycine methyl ester + 6-aminopenicillanic acid <=> methanol + ampicillin; phenylacetylglycine + 6-aminopenicillanic acid <=> penicillin G + glycine

Kasche, V. Ampicillin- and cephalhexin-synthesis catalyzed by E. coli penicillin amidase. yield increase due to substrate recycling. (1985), Biotechnol. Lett., 7, 877-882.
Organisms: Escherichia coli
Substrates and products: penicillin G + H2O -> 6-aminopenicillanate + phenylacetic acid
Organic solvents: Methanol (in absence of methanol very stable, in 40% methanol, inactivation)

Sudhakaran, V.K.; Shewale, J.G. Hydrophobic interaction chromatography of penicillin amidase (1987), Biotechnol. Lett., 9, 539-542.
Organisms: Escherichia coli

Brandl, E. Information on penicillin amidase (1965), Hoppe-Seyler's Z. Physiol. Chem., 342, 86.
Organisms: Escherichia coli

Self, D.A.; Kay, G.; Lilly, M.D.; Dunnill, P. The conversion of benzyl penicillin to 6-aminopenicillanic acid using an insoluble derivative of penicillin amidase (1969), Biotechnol. Bioeng., 11, 337.
Organisms: Escherichia coli

Kutzbach, C.; Rauenbusch, E. Preparation and general properties of crystalline penicillin acylase from Escherichia coli ATCC 11 105 (1974), Hoppe-Seyler's Z. Physiol. Chem., 355, 45-53.
Organisms: Escherichia coli

Nys, P.S.; Kolygina, T.S.; Garaev, M.M. Penicillin amidase from E. coli. A direct spectrophotometric method of determining the enzymes activity (1977), Antibiotiki, 22, 211-216.
Organisms: Escherichia coli

Margolin, A.L.; Izumrudov, V.A.; Svedas, V.K.; Zezin, A.B.; Kabanov, V.A.; Berezin, I.V. Preparation and properties of penicillin amidase immobilized in polyelectrolyte complexes (1981), Biochim. Biophys. Acta, 660, 359-365.
Organisms: Escherichia coli

Kim, D.J.; Byun S.M. Purification and properties of ampicillin acylase from Pseudomonas melanogenum (1990), Biochim. Biophys. Acta, 1040, 12-18.
Organisms: Pseudomonas melanogenum
Natural substrates and products: other natural penicillins
Substrates and products: ampicillin + H2O <=> 6-aminopenicillanic acid + (R)-2-phenylglycine; cephadrine + H2O -> ?; cephalexin + H2O -> 7-amino-3-methyl-8-oxo-5-thia-1-aza-bicyclo[4.2.0]oct-2-ene-2-carboxylic acid + D-phenylglycine; cephaloglycin + H2O -> (6R,7R)-7-amino-3-(hydroxymethyl)-8-oxo-5-thia-1-azabicyclo[4.2.0]oct-2-ene-2-carboxylic acid + (2R)-amino(phenyl)acetic acid
Inhibitors (-): Cu2+ (decreases enzyme activity to 50%); diethyldicarbonate; Fe2+ (decreases enzyme activity to 50%); Hg2+ (decreases enzyme activity to 50%); N-bromosuccinimide
KM: 1.61 mM for cephalexin; 1.79 mM for cephadrine; 1.96 mM for cephaloglycin; 4.34 mM for ampicillin
Localisation: intracellular
Subunits: dimer (2 * 72000, SDS-PAGE)
Molecular weight: 72000 Da (2 * 72000, SDS-PAGE); 146000 Da (gel filtration)
pH optimum: 6
Temperature optimum: 37 °C

Prieto, I.; Martin J.; Arche R.; Fernandez P.; Perez-Aranda A.; Barbero J.L. Penicillin acylase mutants with altered site-directed activity from Kluyvera citrophila (1990), Appl. Microbiol. Biotechnol., 33, 553-559.
Organisms: Kluyvera cryocrescens
Natural substrates and products: other natural penicillins
Variants: H481Y (changes in Km); K375N (destabilisation of transition state); M168V (highly decreased specificity constants)

Niersbach, H.; Kuhne, A.; Tischer, W.; Weber, M.; Wedekind F.; Plapp, R. Improvement of the catalytic properties of penicillin G acylase from Escherichia coli ATCC 11105 by selection of a new substrate specificity (1995), Appl. Microbiol. Biotechnol., 43, 679-684.
Organisms: Escherichia coli
Substrates and products: cephalosporin + H2O -> 7-aminocephalosporanic acid + an amino acid; penicillin G + H2O <=> 6-aminopenicillanate + phenylacetic acid
KM: further values of mutants; 0.025 mM for penicillin G; 4.22 mM for penicillin G (immobilized enzyme)
Specific activity: further values of mutants; 1.64 µmol/min/mg (penicillin G); 2.35 µmol/min/mg (cephalosporin G)
pH optimum: 7-8.5
Thermal stability: 50 °C (loss of stability)
Cloning: expression in Escherichia coli

Sudhakaran, V.K.; Shewale, J.G. Purification and characterization of extracellular penicillin V acylase from Fusarium sp. SKF 235 (1995), Hindustan Antibiot. Bull., 37, 9-15.
Organisms: Fusarium sp.
Substrates and products: cephalosporanic acid V + H2O -> ?; penicillin V + H2O -> 6-aminopenicillanic acid + phenoxyacetic acid; penicillin V sulfoxide + H2O -> ?
Inhibitors (-): 6-aminopenicillanic acid (competitve inhibition); phenoxyacetic acid (non-competitive inhibition)
KM: 10 mM for Penicillin V
Localisation: extracellular
Molecular weight: 83200 Da (gel filtration)
pH optimum: 6.5
Temperature optimum: 55 °C

Sriubolmas, N.; Panbangred, W.; Sriurairatana, S.; Meevootisom, V. Localization and characterization of inclusion bodies in recombinant Escherichia coli cells overproducing penicillin G acylase (1974), Appl. Microbiol. Biotechnol., 47, 373-378.
Organisms: Escherichia coli
Subunits: alpha,beta, x * 22100 + x * 63600, SDS-PAGE
Molecular weight: 22100 Da (alpha,beta, x * 22100 + x * 63600, SDS-PAGE); 63600 Da (alpha,beta, x * 22100 + x * 63600, SDS-PAGE)

Fernandez-Lafuente, R.; Rosell, C.M.; Guisan, J.M. Enzyme reaction engineering: synthesis of antibiotics catalysed by stabilized penicillin G acylase in the predence of organic solvents (1991), Enzyme Microb. Technol., 13, 898-905.
Organisms: Escherichia coli, Kluyvera cryocrescens
Application: synthesis (synthesis of penicillin G) [Escherichia coli, Kluyvera cryocrescens]

Erarslan, A.; Terzi, I.; Guray, A.; Bermek, E. Purification and kinetics of penicillin G acylase from a mutant strain of Escherichia coli ATCC 11105 (1991), J. Chem. Technol. Biotechnol., 51, 27-40.
Organisms: Escherichia coli
Substrates and products: penicillin G + H2O <=> 6-aminopenicillanate + phenylacetic acid
pH optimum: 8
pH range: 6-9
Temperature optimum: 60 °C

Erarlan, A.; Guray, A. Kinetic investigation of penicillin G acylase from a mutant strain of Escheria coli ATCC 11105 immobilized on oxirane-acrylic beads (1991), J. Chem. Technol. Biotechnol., 51, 181-195.
Organisms: Escherichia coli

Hunt, P.D.; Tolley, S.P.; Ward, R.J.; Hill, C.P.; Dodson, G.G. Expression, purification and crystallization of penicillin G acylase from Escherichia coli ATCC 11105 (1990), Protein Eng., 3, 635-639.
Organisms: Escherichia coli
Crystal structure: crystals of space group P1 diffracted to beyond 2.3 A
Cloning: cloned into pUC 9 and transformed into Escherichia coli

Pundle, A.; SivaRaman, H. Bacillus sphaericus penicillin V acylase: purification, substrate specificity, and active-site characterization (1997), Curr. Microbiol., 34, 144-148.
Organisms: Lysinibacillus sphaericus
Substrates and products: penicillin V + H2O -> 6-aminopenicillanic acid + phenoxyacetic acid
Localisation: extracellular; intracellular

Chauhan, S.; Nichkawade, A.; Iyengar, M.R.S.; Chattoo, B.B. Chainia penicillin V acylase: strain characteristics, enzyme immobilization, and kinetic studies (1998), Curr. Microbiol., 37, 186-190.
Organisms: Streptomyces sp., Streptomyces sp. Chainia
Protein: Chainia [Streptomyces sp., Streptomyces sp. Chainia]
Substrates and products: penicillin V + H2O -> 6-aminopenicillanic acid + phenoxyacetic acid [Streptomyces sp., Streptomyces sp. Chainia]
KM: 6.13 mM for Penicillin V [Streptomyces sp.]; 17.1 mM for Penicillin V (immobilized enzyme) [Streptomyces sp.]
pH optimum: 7.5-8 [Streptomyces sp.]; 9.5 (immobilized enzyme) [Streptomyces sp.]
Temperature optimum: 55 °C [Streptomyces sp.]
Storage: room temperature, dry immobilized enzyme [Streptomyces sp.]
Purification: partially [Streptomyces sp.]

Azevedo, A.M.; Fonseca, L.P.; Prazeres, D.M.F. Stability and stabilisation of penicillin acylase (1999), J. Chem. Technol. Biotechnol., 74, 1110-1116.
Organisms: Escherichia coli
Substrates and products: 6-nitro-3-phenylacetamide benzoic acid + H2O -> 3-amino-6-nitrobenzoic acid + phenylacetic acid
Temperature optimum: 37 °C

McDonough, M.A.; Klei, H.E.; Kelly, J.A. Crystal structure of penicillin G acylase from the Bro1 mutant strain of Providencia rettgeri (1999), Protein Sci., 8, 1971-1981.
Organisms: Providencia rettgeri, Providencia rettgeri Bro1
Protein: Bro1 mutant strain [Providencia rettgeri, Providencia rettgeri Bro1]
Crystal structure: 2.5 A resolution, R-factor 0.154, R-free 0.165 [Providencia rettgeri]

Ignatova, Z.; Mahsunah, A.; Georgieva, M.; Kasche, V. Improvement of posttranslational bottlenecks in the production of penicillin amidase in recombinant Escherichia coli strains (2003), Appl. Environ. Microbiol., 69, 1237-1245.
Organisms: Escherichia coli
Protein: ATCC 11105
Localisation: periplasm
Cloning: expression levels in various Escherichia coli host cells. Intracellular proteolytic degradation of the newly synthesized penicillin amidase precursor and translocation through the plasma membrane are determined to be the main posttranslational processes limiting enzyme production. The production of mature active penicillin amidase is increased up to 10fold when the protease deficient strain Escherichia coli BL21 (DE3) is cultivated in medium without a proteinaceous substrate. Simultaneous coexpression of the OmpT pac gene with some proteins of the Sec export machinery of the cell results in up to threefold-enhanced penicillin amidase production

Stambolieva, N.; Mincheva, Z.; Galunsky, B. Kinetic comparison of penicillin amidase catalsed transfer of nonspecific and specific acyl moieties to 7-aminodeacetoxycephalosporanic acid (1998), Biocatal. Biotransform., 16, 225-232.
Organisms: Escherichia coli
Substrates and products: 7-aminodeacetoxycephalosporanic acid + 2-benzoxazolon-3-yl-acetic acid methyl ester -> ?; 7-aminodeacetoxycephalosporanic acid + phenylacetic acid methyl ester -> ?
KM: 2.5 mM for 2-benzoxazolon-3-yl-acetic acid methyl ester (pH 6.8, 25°C)
kcat: 0.1 s-1 for 2-benzoxazolon-3-yl-acetic acid methyl ester (pH 6.8, 25°C)

Kasche, V.; Lummer, K.; Nurk, A.; Piotraschke, E.; Rieks, A.; Stoeva, S.; Voelter, W. Intramolecular autoproteolysis initiates the maturation of penicillin amidase from Escherichia coli (1999), Biochim. Biophys. Acta, 1433, 76-86.
Organisms: Escherichia coli
Protein: enzyme form PA7.0 and enzyme form PA6.7
Post-translational modification: proteolytic modification (intramolecular autoproteolysis initiates the maturation of penicillin amidase from Escherichia coli. The Gly263-Ser264 bond is hydrolysed first in the free and immobilized mutant proenzyme T263G, this bond is hydrolyzed by intramolecular autoproteolysis)
Variants: T263G (slowly processing mutant enzyme)
pI: 6.7 (enzyme form PA6.7); 7 (enzyme form PA7.0)
Purification: mutant proenzyme T263G, expressed in Escherichia coli

Dineva, M.A.; Gatunsky, B.; Kasche, V.; Petkov, D.D. Phenylacetyl group as enzyme-cleavable aminoprotection of purine nucleosides (1993), Bioorg. Med. Chem. Lett., 3, 2781-2784.
Organisms: Escherichia coli
Substrates and products: N2-phenylacetyl-2'-deoxyguanosine + H2O -> phenylacetic acid + 2'-deoxyguanosine; N6-phenylacetyl-2'-deoxyadenosine + H2O -> phenylacetic acid + 2'-deoxyadenosine; penicillin G + H2O -> 6-aminopenicillanate + phenylacetic acid; phenylacetyl-Gly + H2O -> phenylacetic acid + glycine; phenylacetylaspartame + H2O -> phenylacetic acid + aspartame
KM: 0.46 mM for N6-phenylacetyl-2'-deoxyadenosine (pH 7.8, 25°C); 0.67 mM for phenylacetylaspartame (pH 7.8, 25°C); 0.8 mM for N2-phenylacetyl-2'-deoxyguanosine (pH 7.8, 25°C); 5.2 mM for phenylacetyl-Gly (pH 7.8, 25°C); 19 mM for penicillin G (pH 7.8, 25°C)
kcat: 2 s-1 for N6-phenylacetyl-2'-deoxyadenosine (pH 7.8, 25°C); 18 s-1 for N2-phenylacetyl-2'-deoxyguanosine (pH 7.8, 25°C); 35 s-1 for phenylacetylaspartame (pH 7.8, 25°C); 47 s-1 for phenylacetyl-Gly (pH 7.8, 25°C); 50 s-1 for penicillin G (pH 7.8, 25°C)
Application: synthesis (despite the relatively weak reactivity of the exocyclic amino group of 2'-deoxyadenosine or 2'-deoxyguanosine under the conditions for nucleotide bond formation, its selective protection is an unavoidable step in oligonucleotide synthesis. The phenylacetyl group can be successfully used as an enzyme-cleavable aminoprotecting group of 2'-deoxyadenosine and 2'-deoxyguanosine. Penicillin amidase would be effective in multiple deprotection of oligonucleotides containing N-phenylacetylated purine nucleobases under mild conditions)

Piotraschke, E.; Nurk, A.; Galunsky, B.; Kasche, V. Genetic construction of catalytically active cross-species heterodimer penicillin G amidase (1994), Biotechnol. Lett., 16, 119-124.
Organisms: Escherichia coli, Kluyvera cryocrescens
Protein: ATCC 11105 [Escherichia coli]; ATCC 21285 [Kluyvera cryocrescens]
Substrates and products: 6-nitro-3-phenylacetamido-benzoic acid + H2O -> ? [Escherichia coli, Kluyvera cryocrescens]; ampicillin + H2O -> ? [Escherichia coli, Kluyvera cryocrescens]; benzylpenicillin + H2O -> phenylacetic acid + 6-aminopenicillanate [Escherichia coli, Kluyvera cryocrescens]
KM: 0.005 mM for benzylpenicillin (pH 7.5, 25°C) [Escherichia coli]; 0.018 mM for benzylpenicillin (pH 7.5, 25°C) [Kluyvera cryocrescens]
kcat: 50 s-1 for benzylpenicillin (pH 7.5, 25°C) [Escherichia coli]; 56.5 s-1 for benzylpenicillin (pH 7.5, 25°C) [Kluyvera cryocrescens]
Variants: a cross-species penicillin G amidase gene coding for an alpha-peptide and a linker peptide from K. citrophila and a beta-peptide from Escherichia coli constructed and cloned in Escherichia coli. In comparison with the two wild-type enzymes the hybrid enzyme has a higher turnover-number for benzylpenicillin, ampicillin and 6-nitro-3-phenylacetamido-benzoic acid. The KM-values are between the values of the wild-type enzymes or close ro that of K. citrophila [Escherichia coli]; a cross-species penicillin G amidase gene coding for an alpha-peptide and a linker peptide from Kluyvera citrophila and a beta-peptide from Escherichia coli constructed and cloned in Escherichia coli. In comparison with the two wild-type enzymes the hybrid enzyme has a higher turnover-number for benzylpenicillin, ampicillin and 6-nitro-3-phenylacetamido-benzoic acid. The Km-values are between the values of the wild-type enzymes or close ro that of Kluyvera citrophila [Kluyvera cryocrescens]
Cloning: a cross-species penicillin G amidase gene coding for an alpha-peptide and a linker peptide from K. citrophila and a beta-peptide from Escherichia coli constructed and cloned in Escherichia coli [Escherichia coli]; a cross-species penicillin G amidase gene coding for an alpha-peptide and a linker peptide from Kluyvera citrophila and a beta-peptide from Escherichia coli constructed and cloned in Escherichia coli [Kluyvera cryocrescens]

Kasche, V.; Galunsky, B.; Nurk, E.; Piotraschke, E.; Rieks, A. The dependency of the stereoselectivity of penicillin amidases – enzymes with R-specific S1 and S-specific S'1-subsites – on temperature and primary structure (1996), Biotechnol. Lett., 18, 455-460.
Organisms: Escherichia coli
Substrates and products: (R)-N-acetylphenylglycine + H2O -> ? (S-specific, the stereoselectivity of the reaction decreases almost by one order of magnitude from 5°C to 45°C); (R)-p-hydroxyphenylglycinamide + H2O -> ? (R-specific, the stereoselectivity of the reaction decreases almost by one order of magnitude from 5°C to 45°C); (R)-phenylglycinamide + H2O -> ? (R-specific, the stereoselectivity of the reaction decreases almost by one order of magnitude from 5°C to 45°C); (S)-N-acetylphenylglycine + H2O -> ? (S-specific, the stereoselectivity of the reaction decreases almost by one order of magnitude from 5°C to 45°C); (S)-p-hydroxyphenylglycinamide + H2O -> ? (R-specific, the stereoselectivity of the reaction decreases almost by one order of magnitude from 5°C to 45°C); (S)-phenylglycinamide + H2O -> ? (R-specific, the stereoselectivity of the reaction decreases almost by one order of magnitude from 5°C to 45°C)
KM: temperature dependence of Km-value for (R)- and (S)p-hydroxyphenylglycineamide
kcat: temperature dependence of turnover-numer for R- and S-p-hydroxyphenylglycineamide; 1.01 s-1 for (S)-N-acetylphenylglycine (pH 7.5); 6.08 s-1 for (S)-N-acetylphenylglycine (pH 7.5)
pI: 7 (proterolytically processed form)

Ignatova, Z.; Stoeva, S.; Galunsky, B.; Hörnle, C.; Nurk, A.; Piotraschke, E.; Voelter, W.; Kasche, V. Proteolytic processing of penicillin amidase from Alcaligenes faecalis cloned in Escherichia coli yields several active forms (1998), Biotechnol. Lett., 20, 977-982.
Organisms: Alcaligenes faecalis, Escherichia coli
Substrates and products: 6-nitro-3-phenylacetamidobenzoic acid + H2O -> ? [Alcaligenes faecalis, Escherichia coli]; benzylpenicillin + H2O -> phenylacetic acid + 6-aminopenicillanate [Alcaligenes faecalis, Escherichia coli]
KM: 0.008 mM for benzylpenicillin (pH 7.5, 25°C, enzyme form PA5..5 and PA5.3) [Alcaligenes faecalis]; 0.01 mM for benzylpenicillin (pH 7.5, 25°C) [Escherichia coli]; 0.012 mM for 6-nitro-3-phenylacetamidobenzoic acid (pH 7.5, 25°C, enzyme form PA5.3) [Alcaligenes faecalis]; 0.017 mM for 6-nitro-3-phenylacetamidobenzoic acid (pH 7.5, 25°C, enzyme form PA5.5) [Alcaligenes faecalis]; 0.02 mM for 6-nitro-3-phenylacetamidobenzoic acid (pH 7.5, 25°C) [Escherichia coli]
kcat: 20 s-1 for 6-nitro-3-phenylacetamidobenzoic acid (pH 7.5, 25°C) [Escherichia coli]; 50 s-1 for benzylpenicillin (pH 7.5, 25°C) [Escherichia coli]; 75 s-1 for benzylpenicillin (pH 7.5, 25°C, enzyme form PA5..5) [Alcaligenes faecalis]; 77 s-1 for 6-nitro-3-phenylacetamidobenzoic acid (pH 7.5, 25°C, enzyme form PA5..5) [Alcaligenes faecalis]; 80 s-1 for benzylpenicillin (pH 7.5, 25°C, enzyme form PA5..3) [Alcaligenes faecalis]; 82 s-1 for 6-nitro-3-phenylacetamidobenzoic acid (pH 7.5, 25°C, enzyme form PA5..3) [Alcaligenes faecalis]
Specific activity: 3.8 DELTAA380/min per absorbance of the enzyme solution at 280 nM for enzyme form PA5.3 and 3.2 DELTAA380/min per absorbance of the enzyme solution at 280 nM for enzyme form PA5.5 [Alcaligenes faecalis]
Subunits: ? * 22540 + ? * 62568, enzyme form PA5.3, A chain and B-chain MALDI [Alcaligenes faecalis]; ? * 22920 + ? * 62564, enzyme form PA5.5, A chain and B-chain MALDI [Alcaligenes faecalis]
Molecular weight: 22540 Da (? * 22540 + ? * 62568, enzyme form PA5.3, A chain and B-chain MALDI) [Alcaligenes faecalis]; 22920 Da (? * 22920 + ? * 62564, enzyme form PA5.5, A chain and B-chain MALDI) [Alcaligenes faecalis]; 62564 Da (? * 22920 + ? * 62564, enzyme form PA5.5, A chain and B-chain MALDI) [Alcaligenes faecalis]; 62568 Da (? * 22540 + ? * 62568, enzyme form PA5.3, A chain and B-chain MALDI) [Alcaligenes faecalis]
pI: 5.3 (enzyme form PA5.3, isoelectric focusing) [Alcaligenes faecalis]; 5.5 (enzyme form PA5.5, isoelectric focusing) [Alcaligenes faecalis]; 7 (isoelectric focusing) [Escherichia coli]
Thermal stability: 4 °C (half-life: 6 h) [Alcaligenes faecalis]
Storage: 4 °C, half-life is 6 h [Alcaligenes faecalis]
Cloning: expression in Escherichia coli [Alcaligenes faecalis]
Purification: recombinant enzyme expressed in Escherichia coli [Alcaligenes faecalis]